Organism: Homo sapiens
Category: Metabolic

Compounds and other labels in the diagram:
Amino acids; Protein

Pathway: Honeydew melon Drug Metabolism (SMP0128398)